Relations between molecules in a Homo sapiens pathway from HumanCyc.
These relations were computed from reaction records, so a cited paper may support only one of the underlying steps.

IPMK catalyses a step that precedes the step catalysed by ITPK1 [PMID 12223481, 16293229]; MINPP1 [PMID 7832765, 12223481].
ITPK1 catalyses a step that precedes the step catalysed by IPMK [PMID 11042108, 11226235, 12223481]; MINPP1 [PMID 7832765, 9923613, 11042108].
myo-inositol 1,3,4,5,6-pentakisphosphate is consumed under control of MINPP1 [PMID 7832765].
Each of 1D-myo-inositol 1,4,5,6-tetrakisphosphate(8-), myo-inositol 1,3,4,6-tetrakisphosphate(8-) is consumed under control of IPMK [PMID 2906139, 12027805, 12223481, 16293229].
1D-myo-inositol 1,3,4-trisphosphate(6-) is consumed under control of ITPK1 [PMID 8662638, 11042108, 18272466].
myo-inositol 1,3,4,5,6-pentakisphosphate is used to produce 1D-myo-inositol 1,4,5,6-tetrakisphosphate(8-).
Each of 1D-myo-inositol 1,4,5,6-tetrakisphosphate(8-), myo-inositol 1,3,4,6-tetrakisphosphate(8-) is used to produce myo-inositol 1,3,4,5,6-pentakisphosphate.
1D-myo-inositol 1,3,4-trisphosphate(6-) is used to produce myo-inositol 1,3,4,6-tetrakisphosphate(8-) [PMID 2906139, 8662638, 11042108, 18272466].
IPMK controls production of myo-inositol 1,3,4,5,6-pentakisphosphate [PMID 12223481, 16293229].
ITPK1 controls production of myo-inositol 1,3,4,6-tetrakisphosphate(8-) [PMID 8662638, 11042108, 11909533, 18272466].
MINPP1 controls production of 1D-myo-inositol 1,4,5,6-tetrakisphosphate(8-) [PMID 7832765].

Genes (3): IPMK, ITPK1, MINPP1
Small molecules (4): 1D-myo-inositol 1,3,4-trisphosphate(6-); 1D-myo-inositol 1,4,5,6-tetrakisphosphate(8-); myo-inositol 1,3,4,5,6-pentakisphosphate; myo-inositol 1,3,4,6-tetrakisphosphate(8-)

Pathway: D-myo-inositol (1,4,5,6)-tetrakisphosphate biosynthesis